Fign (MGI:MGI:1890647)
GO-CAM causal activity model. Organism: Mus musculus.

Annotated activities:
- Fign acts causally upstream of or within locomotory behavior [mutant phenotype: MGI:MGI:61244]